Pathway: adenosylcobalamin biosynthesis
Organism: Vesicomyosocius okutanii subsp. Calyptogena okutanii (strain HA)

Class: Cofactor biosynthesis

Sub-pathway: precorrin-2 from uroporphyrinogen III
Step 1 of 1: Siroheme synthase, gene cysG (COSY_0254), UniProt A5CXE4, EC 2.1.1.107, 1.3.1.76, 4.99.1.4
  uroporphyrinogen III + 2 S-adenosyl-L-methionine = precorrin-2 + 2 S-adenosyl-L-homocysteine + H(+) [RHEA:32459]
  precorrin-2 + NAD(+) = sirohydrochlorin + NADH + 2 H(+) [RHEA:15613]
  siroheme + 2 H(+) = sirohydrochlorin + Fe(2+) [RHEA:24360]
  Evidence for the pathway: by sequence model

Sub-pathway: sirohydrochlorin from precorrin-2
Step 1 of 1: Siroheme synthase, gene cysG (COSY_0254), UniProt A5CXE4, EC 2.1.1.107, 1.3.1.76, 4.99.1.4
  uroporphyrinogen III + 2 S-adenosyl-L-methionine = precorrin-2 + 2 S-adenosyl-L-homocysteine + H(+) [RHEA:32459]
  precorrin-2 + NAD(+) = sirohydrochlorin + NADH + 2 H(+) [RHEA:15613]
  siroheme + 2 H(+) = sirohydrochlorin + Fe(2+) [RHEA:24360]
  Evidence for the pathway: by sequence model
